MNXR165113: reaction in the MetaNetX namespace

Reaction: UDP (MNXM1102128) + H(+) (MNXM1) + sutherlandin (MNXM819526) = UDP-alpha-D-glucose (MNXM1364019) + 1-Cyano-2-hydroxymethylprop-1-ene-3-ol (MNXM819525)
Mass and charge balanced.
EC numbers: 2.4.1

The same reaction in each source database:
- MetaCyc RXN-20866: UDP-alpha-D-glucose + 4-hydroxy-3-(hydroxymethyl)-2-butenenitrile => sutherlandin + UDP + H+
